Text mining of the figure suggests these Homo sapiens genes: TNF, SOCS1, PTPN1, REL, CD19

Caption: Targetable molecular features of primary mediastinal large B-cell lymphoma and mediastinal gray zone lymphoma. (A) The main activation cascades of JAK-STAT and NF-κB signaling are shown leading to altered transcriptional regulation. Only representative pathway molecules are displayed. Known gene alterations in the pathway are highlighted in color, and pathway inhibitors are shown in the red boxes. (B) A selection of surface markers as part of a PMBCL-specific expression profile is depicted alongside targeted therapeutic approaches. (C) Structural genomic alterations of chromosome 9p24 lead to overexpression of programmed death ligands that are potentially amenable to immunological checkpoint inhibition. Dunleavy and Steidl.
Paper: Primary mediastinal B-cell lymphoma: biology and evolving therapeutic strategies. Kieron Dunleavy. Hematology Am Soc Hematol Educ Program. 2017 Dec 8;2017(1):298-303. PMC6142582, F2
Pathway figure: Targetable molecular features of primary mediastinal large B-cell lymphoma and mediastinal gray zone lymphoma
